Regulon: AbgR regulon
Species: Escherichia coli str. K-12 substr. MG1655
Database: RegPrecise 3
Biological process: p-aminobenzoyl-glutamate utilization
Effector: p-aminobenzoyl-glutamate
Regulator family: LysR
Regulator locus tag: b1339
Regulog: AbgR - Enterobacteriales
Regulator type: Transcription factor
Regulation mode: repressor (activator)
Size: 5 genes in 2 operons
Method: comparative genomics reconstruction; positions are relative to the first gene's start codon

Regulated operons:
- abgA-abgB-abgT-ogt. Sites: GATAACCGTTATTTATC at -166 (score 5.6); GATAAGTAAAAACTATC at -62 (score 5.1). Genes: abgA (b1338): aminobenzoyl-glutamate utilization protein A; abgB (b1337): aminobenzoyl-glutamate utilization protein B; abgT (b1336): aminobenzoyl-glutamate transport protein; ogt (b1335): O-6-alkylguanine-DNA:cysteine-protein methyltransferase.
- abgR. Sites: GATAGTTTTTACTTATC at -130 (score 5.1); GATAAATAACGGTTATC at -26 (score 5.6). Genes: abgR (b1339): transcriptional regulator AbgR.
